Causal activity model. Organism: Saccharomyces cerevisiae S288C.

1. coenzyme A diphosphatase activity, enabled by SCS3 [PMID 32915949]
   occurs in: endoplasmic reticulum membrane [PMID 20520733]
   part of: fatty-acyl-CoA catabolic process [PMID 32915949]

2. coenzyme A diphosphatase activity, enabled by YFT2 [PMID 32915949]
   occurs in: endoplasmic reticulum membrane [PMID 20520733]
   part of: fatty-acyl-CoA catabolic process [PMID 32915949]

Gene products: SCS3, YFT2

Model: Scer YFT2 and SCS3 are members of the FIT2 family of ER acyl–coenzyme A diphosphatases